Organism: Homo sapiens
Cofactors: Calcium

Transport:
L-Aspartic acid: Mitochondrial Matrix => Mitochondrial Intermembrane Space; L-Glutamic acid: Mitochondrial Matrix <= Mitochondrial Intermembrane Space; transporter in Mitochondrial Inner Membrane

Function:
Catalyzes the calcium-dependent exchange of cytoplasmic glutamate with mitochondrial aspartate across the mitochondrial inner membrane. May have a function in the urea cycle.

Enzyme or complex: Calcium-binding mitochondrial carrier protein Aralar1 (SLC25A12, UniProt O75746)